Cartoon of glucose metabolism in astrocytes (A, left) and neurons (N, right), with extracellular space shown as E
Brain glycogenolysis, adrenoceptors, pyruvate carboxylase, Na+,K+-ATPase and Marie E. Gibbs' pioneering learning studies. Leif Hertz, et al. Front Integr Neurosci. 2013;7:20. PMC3615183, F1

Cartoon of glucose metabolism in astrocytes (A, left) and neurons (N, right), with extracellular space shown as E. Glucose is accumulated both in neurons and astrocytes and metabolized via glucose-6-phosphate to pyruvate and in astrocytes also used for glycogen synthesis. Pyruvate is mainly metabolized via pyruvate dehydrogenase (PDH) to acetyl coenzyme A (acetyl CoA) that, in the mitochondrial tricarboxylic acid (TCA) cycle, condenses with oxaloacetate (OAA) to form citrate (pathway shown in black). Lactate can also be formed from pyruvate. Some of this lactate may be released from the cell, although glycogen-derived lactate may be formed and released slowly in vivo. According to some of the authors discussed in the present “perspective” release of glycogen-derived lactate may be followed by its uptake into neurons and use as an important metabolic substrate for neurons during learning. The postulated net flux from astrocytes to neurons has never been proven and a brown question mark is shown in the Figure. Citrate is further metabolized via α-ketoglutarate (α-KG) to eventually regenerate oxaloacetate, which condenses with another molecule of acetyl CoA, and so on. During the process two molecules of CO2 are released. The purpose of this cycle is solely generation of ATP. In astrocytes additional pathways are also operating (red), which is a major reason for the importance of astrocytes, including astrocytic glycogenolysis. Glucose is used for synthesis of glycogen, which is metabolized to glucose-6-phosphate (by a different route than glucose and therefore selectively inhibitable by DAB), and from there by the same pathway as glucose, to pyruvate. Pyruvate can be carboxylated to form a “new” molecule of oxaloacetate, which condenses with acetyl CoA to form a “new” molecule of citrate, from which α-ketoglutarate and glutamate can be formed and transferred to neurons via glutamine release (red). Glutamate released as a transmitter to the extracellular space is virtually quantitatively taken up by astrocytes. Eighty-five percent of the accumulated amount is converted to glutamine by the astrocyte-specific glutamine synthetase and carried back to neurons in the “glutamine–glutamate (Gln–Glu) cycle” where it can be re-utilized as transmitter glutamate or converted to γ-aminobutyric acid (GABA). The remaining 15% is degraded in astrocytes after conversion by cytosolic malic enzyme (cME) to α-ketoglutarate, then to malate, which exits the cycle and is decarboxylated to pyruvate. This pyruvate can then be oxidized in the TCA cycle via acetyl CoA, and astrocytic formation of glutamate combined with subsequent glutamate degradation supplies almost as much energy (ATP) as degradation via PDH. Noradrenergic agonists subtype-specifically stimulate glycogen synthesis (via α2-adrenergic receptors) and glycogenolysis (via β-adrenergic receptors), as well as pyruvate carboxylase activity (via α2-adrenergic receptors). Elevated extracellular concentrations of K+ also stimulate both glycogenolysis and pyruvate carboxylation. Lactate can function as a pyruvate precursor or product in both astrocytes and neurons, whereas acetate is an astrocyte-specific precursor of acetyl CoA, but not a precursor for pyruvate carboxylation. However, if both acetate and aspartate (Asp) are supplied (indicated in blue), oxaloacetate, formed from aspartate, and acetyl CoA, formed from acetate, can sustain net production of citrate, α-ketoglutarate and glutamate. Entry of pyruvate or acetate into the mitochondrial TCA cycle requires a transporter, here simply indicated as MCT.
